Organism: Homo sapiens
Category: Drug Action

Proteins:
NADH dehydrogenase [ubiquinone] flavoprotein 1, mitochondrial (NDUFV1, P49821); Succinate dehydrogenase cytochrome b560 subunit, mitochondrial (SDHC, Q99643); Cytochrome b-c1 complex subunit Rieske, mitochondrial (UQCRFS1, P47985); Cytochrome c oxidase subunit 7A1, mitochondrial (COX7A1, P24310); Superoxide dismutase [Cu-Zn] (SOD1, P00441); Catalase (CAT, P04040)

Compounds and other labels in the diagram:
Adenosine diphosphate ribose; Ascorbic acid; Copper; Electron; Hydrogen Ion; NADP; Nitrogen; Oxygen; Superoxide; Zinc (II) ion

Pathway: Acción de Fármacos sobre el Metabolismo oxidativo (PW126985)